Organism: Mus musculus
Source: CORUM 5.0

Subunits:
1. Isl1
2. Ldb1
3. Lhx3

Complex: Isl1-Ldb1-Lhx3 complex